Pathway figure: Fatty acid mobilization and utilization in skeletal muscle during endurance exercise
Paper: The Regulation of Fat Metabolism during Aerobic Exercise. Antonella Muscella, et al. Biomolecules. 2020 Dec;10(12):1699. PMC7767423, F1
Candidate Homo sapiens genes, from OCR of the figure and alias matching: MAG, CPT2, JAK2, LPL

Caption: Fatty acid mobilization and utilization in skeletal muscle during endurance exercise. (a) Epinephrine (as well as norepinephrine) and glucagon stimulate FA release from TG stored in adipocyte lipid droplets, with insulin countering their actions. Epinephrine and glucagon bind their specific receptor in the adipocyte membrane, thus stimulating adenylyl cyclase to produce cyclic AMP (cAMP). cAMP activates the cAMP-dependent protein kinase (PKA), which phosphorylates both HSL and perilipin present on the surface of the lipid droplet. The phosphorylation of perilipin increases ATGL activity, thereby providing more diacylglycerol (DAG) substrates to hormone-sensitive lipase (HSL). Hormone-sensitive lipase then hydrolyzes DAG to a free fatty acid (FFA) and MAG, which is further hydrolyzed by a monoacylglycerol lipase (MGL). FFAs are transported to the plasma membrane bound to adipocyte fatty acid-binding protein (aFABP), leave the adipocyte, and bind serum albumin in the blood. (b) Exercise induces lipoprotein lipase (LPL) on the surface of endothelial cells of skeletal muscle. The increased LPL activity increases TG hydrolysis from TG-rich lipoproteins (such as chylomicrons (CM) and very-low density lipoproteins (VLDL)), thus releasing FFA, glycerol, free cholesterol (FC) and phospholipids (PL). The esterified cholesterol is packaged into the core of HDL particles, increasing plasma HDL-C levels. (c) FFA derived from lipoproteins and adipocyte lipolysis are released from the albumin and enter myocytes via specific fatty acid transporters, such as fatty acid translocase (FAT/CD36), plasma membrane-associated fatty acid binding proteins (FABPpm) and fatty acid transport proteins (FATP). Long-chain FAs bind directly to FATP closely associated with sarcolemmal acyl-Coenzyme A synthethase (ACS). Alternatively, FAs may first bind to FAT/CD36 and then be delivered either to FATP or to cytosolic fatty acid binding proteins (FABP) and activated into acyl-Coenzyme A (acyl-CoA) by intracellular ACS. Acyl-CoA esters enter the mitochondrion via carnitine palmitoyl transferase 1 (CPT1) and are cleaved in the β-oxidation pathway. The acetyl-Coenzyme A molecules produced are oxidized through the tricarboxylic acid cycle (TCA), and the energy of oxidation is conserved in ATP, which fuels muscle contraction and other energy requiring metabolism in the myocyte. FA released from intramyocellular triacylglycerol store (IMTG) through local HSL activity also contribute to lipid utilization in the myofibers during this exercise type.
